# Lysophospholipase D GDPD1 (gene GDPD1, UniProt Q8N9F7, HMDBP12175); also called Glycerophosphodiester phosphodiesterase 4, Glycerophosphodiester phosphodiesterase domain-containing protein 1

Organism: Homo sapiens
EC: 3.1.4.-
Specific function: Hydrolyzes lysoglycerophospholipids to produce lysophosphatidic acid (LPA) and the corresponding amines (PubMed:27637550, PubMed:25596343). Shows a preference for 1-O-alkyl-sn-glycero-3-phosphocholine (lyso-PAF), lysophosphatidylethanolamine (lyso-PE) and lysophosphatidylcholine (lyso-PC) (PubMed:27637550, PubMed:25596343). May be involved in bioactive N-acylethanolamine biosynthesis from both N-acyl-lysoplasmenylethanolamin (N-acyl-lysoPlsEt) and N-acyl-lysophosphatidylethanolamin (N-acyl-lysoPE) (PubMed:27637550, PubMed:25596343). In addition, hydrolyzes glycerophospho-N-acylethanolamine to N-acylethanolamine (PubMed:27637550). Does not display glycerophosphodiester phosphodiesterase activity, since it cannot hydrolyze either glycerophosphoinositol or glycerophosphocholine (By similarity).
Domains: GDPD (PF03009)

## Associated metabolites
1-O-Hexadecyl-sn-glycero-3-phosphocholine; Lysophosphatidylcholine

## Pathways
Ether lipid metabolism (map00565)

## Gene Ontology
Biological process: glycerophospholipid catabolic process; N-acylethanolamine metabolic process
Cellular component: integral to membrane; endoplasmic reticulum membrane; endoplasmic reticulum; membrane; perinuclear region of cytoplasm
Molecular function: metal ion binding; lysophospholipase activity; phosphoric diester hydrolase activity

## References
PMID 14702039, PMID 15489334, PMID 16625196, PMID 16147865, PMID 21269460, PMID 18991142, PMID 25596343, PMID 27637550